Type: protein
Organism: Homo sapiens

Curated causal relations that act on it:
CHEK1 (Serine/threonine-protein kinase Chk1) down-regulates the activity of [this protein] by phosphorylation at Ser12 (RPARKLPsLLLDPTE), Ser52 (EDNVQYVsMRKALKV).
  Evidence (PMID 23954429; in vitro): the checkpoint kinase Chk1 phosphorylates [this protein] leading to its dissociation from promoters.

Regulated entity: E2F6
Identifier: O75461
Protein name: Transcription factor E2F6